Organism: Pseudomonas aeruginosa PAO1
Location: Cytoplasmic
General function: oxidation-reduction process, DNA replication
Specific function: cobalamin binding, nucleotide binding, ribonucleoside-diphosphate reductase activity, thioredoxin disulfide as acceptor

Protein: class II (cobalamin-dependent) ribonucleotide-diphosphate reductase subunit, NrdJa NrdJa (changed from hypothetical protein); class II (cobalamin-dependent) ribonucleotide-diphosphate reductase subunit, NrdJa (nrdJa, PA5497)